EC 3.2.1.14: chitinase (BRENDA) (part 8 of 18)
Reaction: Random hydrolysis of N-acetyl-beta-D-glucosaminide (1->4)-beta-linkages in chitin and chitodextrins

Huang, C.; Chen, C. Functions of the C-terminal region of chitinase ChiCW from Bacillus cereus 28-9 in substrate-binding and hydrolysis in chitin (2006), J. Microbiol. Biotechnol., 16, 1897-1903.
Organisms: Bacillus cereus, Bacillus cereus 28-9
Substrates and products: 4-methyl-2-oxo-2H-chromen-7-yl 2-(acetylamino)-4-O-[2-(acetylamino)-2-deoxy-beta-D-glucopyranosyl]-2-deoxy-beta-D-glucopyranoside + H2O -> ? [Bacillus cereus]; 4-methylumbelliferyl N,N',N''-triacetylchitotriose + H2O -> 4-methylumbelliferone + N,N',N''-triacetylchitotriose [Bacillus cereus, Bacillus cereus 28-9]; chitin + H2O -> ? [Bacillus cereus, Bacillus cereus 28-9]; chitosan + H2O -> ? [Bacillus cereus, Bacillus cereus 28-9]; colloidal chitin + H2O -> ? [Bacillus cereus, Bacillus cereus 28-9]; glycol chitin + H2O -> ? [Bacillus cereus, Bacillus cereus 28-9]
KM: KM-value for glycol chitin at 37°C is 1.9 mg/ml, C-terminal truncated enzyme ChiCWDELTAFC. KM-value for colloidal chitin at 37°C is 13.7 mg/ml, C-terminal truncated enzyme ChiCWDELTAFC [Bacillus cereus]; 0.0553 mM for 4-methyl-2-oxo-2H-chromen-7-yl 2-(acetylamino)-4-O-[2-(acetylamino)-2-deoxy-beta-D-glucopyranosyl]-2-deoxy-beta-D-glucopyranoside (37°C, C-terminal truncated enzyme ChiCWDELTAFC) [Bacillus cereus]
kcat: 0.075 s-1 for glycol chitin (37°C, C-terminal truncated enzyme ChiCWDELTAFC) [Bacillus cereus]; 0.9 s-1 for 4-methyl-2-oxo-2H-chromen-7-yl 2-(acetylamino)-4-O-[2-(acetylamino)-2-deoxy-beta-D-glucopyranosyl]-2-deoxy-beta-D-glucopyranoside (37°C, C-terminal truncated enzyme ChiCWDELTAFC) [Bacillus cereus]
Variants: C-terminal truncated enzyme, ChiCWDELTAFC, is expressed in Escherichia coli and purified to homogeneity for biochemical characterization. Compared with ChiCW, ChiCWDELTAFC exhibits higher chitinase activity at high temperature and pH, but expresses lower hydrolytic and binding activities toward insoluble substrates. ChiCWDELTAFC hydrolyzes oligomeric and polymeric substrates less efficiently than ChiCW [Bacillus cereus]
Molecular weight: the C-terminal truncated enzyme ChiCWDELTAFC has a calculated molecular weight of 50573 Da [Bacillus cereus]
pI: the C-terminal truncated enzyme ChiCWDELTAFC has a calculated pI-value of 5.75 [Bacillus cereus]
Cloning: C-terminal truncated enzyme, ChiCWDELTAFC, is expressed in Escherichia coli [Bacillus cereus]
Purification: C-terminal truncated enzyme, ChiCWDELTAFC, expressed in Escherichia coli [Bacillus cereus]
Names used: ChiCW [Bacillus cereus]

Kezuka, Y.; Ohishi, M.; Itoh, Y.; Watanabe, J.; Mitsutomi, M.; Watanabe, T.; Nonaka, T. Structural studies of a two-domain chitinase from Streptomyces griseus HUT6037 (2006), J. Mol. Biol., 358, 472-484.
Organisms: Streptomyces griseus, Streptomyces griseus HUT6037
Variants: E147Q (catalytically inactive mutant. The structure of the E147Q mutant is essentially identical with that of the wild-type, except for the replacement of Glu147 with Gln with an rms deviation of 0.32 A for all the 462 equivalent Calpha positions in the asymmetric unit) [Streptomyces griseus]
Crystal structure: hanging-drop, vapor-diffusion method at 20°C, crystal structure of full-length ChiC, wild-type enzyme and mutant enzyme E147Q at 2.45 A and 2.0 A resolution [Streptomyces griseus]
Names used: ChiC [Streptomyces griseus]

Konagaya, Y.; Tsuchiya, C.; Sugita, H. Purification and characterization of chitinases from Clostridium sp. E-16 isolated from the intestinal tract of the South American sea lion (Otaria flavescens) (2006), Lett. Appl. Microbiol., 43, 187-193.
Organisms: Clostridium sp. E-16
Protein: isolated from the intestinal tract of Otaria flavescens
Substrates and products: 4-methylumbelliferyl-N,N',N'',N'''-tetraacetylchitotetraose + H2O -> ? (hydrolysing activity against 4-methylumbelliferyl-N,N'-diacetylchitobiose is three times greater than of 4-methylumbelliferyl-N,N',N''-triacetylchitotriose and 4-methylumbelliferyl-N,N',N'',N'''-tetraacetylchitotetraose, chitinase 1 is an endochitinases that liberates N,N'-diacetylchitobiose as a main product); 4-methylumbelliferyl-N,N',N'',N'''-tetraacetylchitotetraose + H2O -> ? (hydrolysing activity against 4-methylumbelliferyl-N,N'-diacetylchitobiose is three times greater than of 4-methylumbelliferyl-N,N',N''-triacetylchitotrioseand 4-methylumbelliferyl-N,N',N'',N'''-tetraacetylchitotetraose, chitinase 2 is an endochitinases that liberates N,N'-diacetylchitobiose as a main product); 4-methylumbelliferyl-N,N',N''-triacetylchitotriose + H2O -> ? (hydrolysing activity against 4-methylumbelliferyl-N,N'-diacetylchitobiose is three times greater than of 4-methylumbelliferyl-N,N',N''-triacetylchitotriose and 4-methylumbelliferyl-N,N',N'',N'''-tetraacetylchitotetraose, chitinase 1 is an endochitinases that liberates N,N'-diacetylchitobiose as a main product); 4-methylumbelliferyl-N,N',N''-triacetylchitotriose + H2O -> ? (hydrolysing activity against 4-methylumbelliferyl-N,N'-diacetylchitobiose is three times greater than of 4-methylumbelliferyl-N,N',N''-triacetylchitotrioseand 4-methylumbelliferyl-N,N',N'',N'''-tetraacetylchitotetraose, chitinase 2 is an endochitinases that liberates N,N'-diacetylchitobiose as a main product); 4-methylumbelliferyl-N,N'-diacetylchitobiose + H2O -> ? (hydrolysing activity against 4-methylumbelliferyl-N,N'-diacetylchitobiose is three times greater than of 4-methylumbelliferyl-N,N',N''-triacetylchitotriose and 4-methylumbelliferyl-N,N',N'',N'''-tetraacetylchitotetraose, chitinase 1 is an endochitinases that liberates N,N'-diacetylchitobiose as a main product); 4-methylumbelliferyl-N,N'-diacetylchitobiose + H2O -> ? (hydrolysing activity against 4-methylumbelliferyl-N,N'-diacetylchitobiose is three times greater than of 4-methylumbelliferyl-N,N',N''-triacetylchitotrioseand 4-methylumbelliferyl-N,N',N'',N'''-tetraacetylchitotetraose, chitinase 2 is an endochitinases that liberates N,N'-diacetylchitobiose as a main product); no activity with 4-methylumbelliferyl-(GlcNAc)
Metals and ions: NaCl (more than 95% of the activity is retained at 0-8% NaCl for chitinase 2); NaCl (more than 95% of the activity is retained at 010% NaCl for chitinase 1)
Inhibitors (-): Cu2+ (1 mM, more than 90% inhibition, chitinase 1); Fe2+ (10 mM, more than 90% inhibition, chitinase 1; 1 mM, more than 90% inhibition, chitinase 2); Hg2+ (1 mM, more than 90% inhibition, chitinase 1); Zn2+ (1 mM, more than 90% inhibition, chitnase 1)
Specific activity: 17.4 µmol/min/mg (chitinase 1); 17.7 µmol/min/mg (chitinase 2)
Source tissue: culture supernatant (chitinase 1); culture supernatant (chitinase 2)
Subunits: monomer (1 * 77000, chitinase 1, SDS-PAGE); monomer (1 * 98000, chitinase 2, SDS-PAGE)
Molecular weight: 77000 Da (1 * 77000, chitinase 1, SDS-PAGE); 98000 Da (1 * 98000, chitinase 2, SDS-PAGE)
pH optimum: 6 (chitinase 1); 6.5 (chitinase 2)
pH range: 4-8 (about 40% of maximal activity at pH 4.0 and at pH 8.0, chitinase 1); 4-8 (about 40% of maximal activity at pH 4.0 and at pH 8.0, chitinase 2)
Temperature optimum: 35 °C (chitinase 2); 45 °C (chitinase 1)
Temperature range: 20-40 °C (more than 50% of maximal activity at 20°C and at 40°C, chitinase 2); 20-50 °C (more than 50% of maximal activity at 20°C and at 50°C, chitinase 1)
pI: 4.2 (chitinase 1); 4.3 (chitinase 2)
pH stability: 7 (30°C, 10 min, stable up to, chitinase 1)
Thermal stability: 35 °C (pH 7.0, 90 min, stable); 45 °C (pH 7.0, 90 min, 80% loss of activity); 50 °C (pH 7.0, 90 min, stable, chitinase 1); 55 °C (pH 7.0, 90 min, 90% loss of activity, chitinase 1)
Purification: chitinase 1; chitinase 2
Names used: chitinase 1; chitinase 2

Bekesiova, B.; Hraska, S.; Libantova, J.; Moravcikova, J.; Matusikova, I. Heavy-metal stress induced accumulation of chitinase isoforms in plants (2008), Mol. Biol. Rep., 35, 579-588.
Organisms: Glycine max, Hordeum vulgare, Pisum sativum, Zea mays, Vicia faba
Protein: cv. Astar and cv. Piestansky [Vicia faba]
Source tissue: root (chitinases are components of plant defence against higher concentrations of heavy metals. Accumulation of some isoforms in response to one but not to other metal ions suggests that these enzymes might also be involved in a more metal specific mechanism in affected plants) [Vicia faba, Hordeum vulgare, Pisum sativum, Zea mays, Glycine max]

Driss, F.; Baanannou, A.; Rouis, S.; Masmoudi, I.; Zouari, N.; Jaoua, S. Effect of the chitin binding domain deletion from Bacillus thuringiensis subsp. kurstaki chitinase Chi255 on its stability in Escherichia coli (2007), Mol. Biotechnol., 36, 232-237.
Organisms: Bacillus thuringiensis
Protein: subsp. Kurstaki
Substrates and products: colloidal chitin + H2O -> ?
Localisation: extracellular
Variants: in vitro progressive C-terminal Chi255 deleted derivatives are constructed in order to study their stability and their activity in Escherichia coli. When the chitin binding domain (CBD) is deleted from Chi255, an active form (Chi2555DELTA5) of expected size of about 60000 Da is extracted from the Escherichia coli periplasmic fraction, without the observation of any proteolytic degradation. Compared to Chi255, Chi255DELTA5 exhibits a higher chitinase activity on colloidal chitin. Both of the enzymes exhibit activities at broad pH and temperature ranges with maximal enzyme activities at pH 5 and pH 6 and at temperatures 50°C and 40°C, respectively for Chi255 and Chi255D5
Subunits: x * 70665, calculated from nucleotide sequence
Molecular weight: 70665 Da (x * 70665, calculated from nucleotide sequence)
pH optimum: 5 (wild-type enzyme Chi255, a second pH optimum at pH 9.0 (40% of the activity at pH 5)); 6 (mutant enzyme Chi255DELTA5, a second pH optimum at pH 9.0 (27% of the activity at pH 5))
pH range: 4-7 (pH 4.0: about 35% of maximal activity, pH 7.0: about 80% of maximal activity, mutant enzyme Chi255DELTA5); 4-7 (pH 4.0: about 55% of maximal activity, pH 7.0: about 55% of maximal activity, wild-type enzyme Chi255)
Temperature optimum: 40 °C (mutant enzyme Chi255DELTA5); 50 °C (wild-type enzyme Chi25)
Temperature range: 30-80 °C (30°C: about 25% of maximal activity, 50°C: about 70% of maximal activit, 60°C: no activity, 80°C: about 25% of maximal activity, mutant enzyme Chi255DELTA5); 30-80 °C (30°C: about 25% of maximal activity, 60°C: no activity, 80°C: about 15% of maximal activity, wild-type enzyme Chi25)
Stability: Chi255 is excessively degraded by the action of Escherichia coli proteases
Cloning: expression in Escherichia coli. Chi255 is excessively degraded by the action of Escherichia coli proteases. When the chitin binding domain (CBD) is deleted from Chi255, an active form (Chi2555DELTA5) of expected size of about 60000 Da is extracted from the Escherichia coli periplasmic fraction, without the observation of any proteolytic degradation
Names used: chitinase Chi255

Barboza-Corona, J.E.; Reyes-Rios, D.M.; Salcedo-Hernandez, R.; Bideshi, D.K. Molecular and biochemical characterization of an endochitinase (ChiA-HD73) from Bacillus thuringiensis subsp. kurstaki HD-73 (2007), Mol. Biotechnol., 39, 29-37.
Organisms: Bacillus thuringiensis
Protein: chiA (A5YRG4) (subsp. kurstaki HD-73)
Substrates and products: 4-methylumbelliferyl-N,N',N''-triacetylchitotriose + H2O -> ?; 4-methylumbelliferyl-N,N'-diacetylchitobiose + H2O -> ?; no activity with 4-methylumbelliferyl-(GlcNAc)
Subunits: x * 74500, calculated from seuence
Molecular weight: 74500 Da (x * 74500, calculated from seuence)
pH optimum: 6.5
pH range: 4.5-8 (pH 4.5: about 55% of maximal activity, pH 8.0: about 65% of maximal activity)
Temperature optimum: 55 °C
Temperature range: 30-70 °C (30°C: about 65% of maximal activity, 70°C: about 45% of maximal activity)
pI: 5.75 (calculated from sequence)
Cloning: expression in Escherichia coli DH5alphaF'
Purification: partial
Names used: ChiA-HD73; endochitinase

Fortunato, A.; Santos, P.; Graca, I.; Gouveia, M.M.; Martins, S.M.; Ricardo, C.P.; Pawlowski, K.; Ribeiro, A. Isolation and characterization of cgchi3, a nodule-specific gene from Casuarina glauca encoding a class III chitinase (2007), Physiol. Plant., 130, 418-426.
Organisms: Casuarina glauca
Source tissue: root nodule (the cgchi3 gene is specifically activated during actinorhizal symbiosis. cgchi3 is an early nodulin gene, being expressed in the meristem and in the uninfected cortical cells of young nodules. The expression of this gene is further enhanced in nodules after salicylic acid treatment and completely repressed after wounding)
Names used: CGCHI3; class III chitinase

Boer, H.; Simolin, H.; Cottaz, S.; Soederlund, H.; Koivula, A. Heterologous expression and site-directed mutagenesis studies of two Trichoderma harzianum chitinases, Chit33 and Chit42, in Escherichia coli (2007), Protein Expr. Purif., 51, 216-226.
Organisms: Trichoderma harzianum
Protein: chit42 (P48827), chit33 (Q12713)
Substrates and products: 4-nitrophenyl beta-N,N'-diacetylchitobioside + H2O -> ? (essential role of the two carboxylic acid residues E172 and D170 in the catalytic mechanism of Chit42); essential role of E172, D170 and E145 in the catalytic mechanism of Chit33
Inhibitors (-): allosamidin
KM: 0.9 mM for 4-nitrophenyl 2-(acetylamino)-4-O-[2-(acetylamino)-2-deoxy-beta-D-glucopyranosyl]-2-deoxy-beta-D-glucopyranoside (pH 6.5, wild-type enzyme from Trichoderma harzianum); 1.1 mM for 4-nitrophenyl 2-(acetylamino)-4-O-[2-(acetylamino)-2-deoxy-beta-D-glucopyranosyl]-2-deoxy-beta-D-glucopyranoside (pH 6.5, wilde-type recombinant enzyme expressed in Escherichia coli)
kcat: 0.267 s-1 for 4-nitrophenyl 2-(acetylamino)-4-O-[2-(acetylamino)-2-deoxy-beta-D-glucopyranosyl]-2-deoxy-beta-D-glucopyranoside (pH 6.5, wild-type enzyme from Trichoderma harzianum); 0.35 s-1 for 4-nitrophenyl 2-(acetylamino)-4-O-[2-(acetylamino)-2-deoxy-beta-D-glucopyranosyl]-2-deoxy-beta-D-glucopyranoside (pH 6.5, wilde-type recombinant enzyme expressed in Escherichia coli)
Post-translational modification: Chit33 does not contain any putative N-glycosylation site
Variants: D170N (0.6% of wild-type activity); E172Q (0.3% of wild-type activity)
Temperature optimum: 38 °C (enzyme form Trichoderma harzianum); 47 °C (enzyme recombinantly expressed in Escherichia coli and refolded); 50 °C (enzyme recombinantly expressed in Escherichia coli and refolded); 55 °C (enzyme form Trichoderma harzianum)
Temperature range: 23-50 °C (23°C: about 50% of maximal activity, 50°C: about 30% of maximal activity, enzyme form Trichoderma harzianum); 23-50 °C (23°C: about 60% of maximal activity, 50°C: about 30% of maximal activity, enzyme recombinantly expressed in Escherichia coli and refolded); 40-55 °C (40°C: about 80% of maximal activity, 55°C: about 90% of maximal activity, 65°C: no activity, enzyme form Trichoderma harzianum); 40-60 °C (40°C: about 70% of maximal activity, 60°C: about 80% of maximal activity, 70°C, no activity, enzyme recombinantly expressed in Escherichia coli and refolded)
Cloning: expression in Escherichia coli. Cytoplasmic overexpression results in inclusion body formation. Active enzyme can be recovered after refolding. Periplasmic proves to be better suited for mutagenesis purposes
Names used: Chit33; CHIT42

Kirubakaran, S.I.; Sakthivel, N. Cloning and overexpression of antifungal barley chitinase gene in Escherichia coli (2007), Protein Expr. Purif., 52, 159-166.
Organisms: Hordeum vulgare
Protein: P11955
Substrates and products: purified chitinase exerts broad-spectrum antifungal activity against Botrytis cinerea (blight of tobacco), Pestalotia theae (leaf spot of tea), Bipolaris oryzae (brown spot of rice), Alternaria sp. (grain discoloration of rice), Curvularia lunata (leaf spot of clover) and Rhizoctonia solani (sheath blight of rice)
Cloning: overexpression in Escherichia coli. Since the protein is produced as insoluble inclusion bodies, the protein is solubilized and refolded
Purification: recombinant
Application: agriculture (due to the potential of broad-spectrum antifungal activity barley chitinase gene can be used to enhance fungal-resistance in crop plants such as rice, tobacco, tea and clover)

Perez-Martinez, A.S.; De Leon-Rodriguez, A.; Harris, L.J.; Herrera-Estrella, A.; Barba de la Rosa, A.P. Overexpression, purification and characterization of the Trichoderma atroviride endochitinase, Ech42, in Pichia pastoris (2007), Protein Expr. Purif., 55, 183-188.
Organisms: Trichoderma atroviride
Substrates and products: colloidal chitin + H2O -> ?
KM: 1.9 mM for colloidal chitin
Source tissue: culture medium
Post-translational modification: glycoprotein
Subunits: x * 45000, SDS-PAGE
Molecular weight: 45000 Da (x * 45000, SDS-PAGE)
pH optimum: 4
pH range: 3-7 (pH 3.0: about 35% of maximal activity, pH 7.0: about 60% of maximal activity)
Temperature optimum: 40 °C
Temperature range: 10-60 °C (10°C: about 50% of maximal activity, 60°C: about 59% of maximal activity)
Cloning: overexpression in Pichia pastoris using a constitutive expression system. The optimal enzyme kinetic parameters for the recombinant protein were identical to those reported for the enzyme isolated from Trichoderma atroviride
Names used: Ech42

Fan, Y.; Zhang, Y.; Yang, X.; Pei, X.; Guo, S.; Pei, Y. Expression of a Beauveria bassiana chitinase (Bbchit1) in Escherichia coli and Pichia pastoris (2007), Protein Expr. Purif., 56, 93-99.
Organisms: Beauveria bassiana
Source tissue: culture medium
Cloning: expression in Escherichia coli and Pichia pastoris. The high-level production of recombinant Bbchit1 is detected in Escherichia coli expression system, however mainly located in inclusion bodies. Refolding of solubilized inclusion body proteins is achieved by dialysis. In Pichia pastoris expression system, Bbchit1 is secreted into the culture medium under the induction of methanol. The specific activity of Bbchit1 from Pichia pastoris is higher than that from Escherichia coli
Names used: Bbchit1

Bargagli, E.; Margollicci, M.; Nikiforakis, N.; Luddi, A.; Perrone, A.; Grosso, S.; Rottoli, P. Chitotriosidase activity in the serum of patients with sarcoidosis and pulmonary tuberculosis (2007), Respiration, 74, 548-552.
Organisms: Homo sapiens
Source tissue: blood serum (significantly higher serum chitotriosidase activity in sarcoidosis patients than in controls and in sarcoidosis patients than tuberculosis patients. The enzyme may be specifically involved in the pathogenesis of sarcoidosis)
Names used: chitotriosidase

Corrado, G.; Arciello, S.; Fanti, P.; Fiandra, L.; Garonna, A.; Digilio, M.C.; Lorito, M.; Giordana, B.; Pennacchio, F.; Rao, R. The Chitinase A from the baculovirus AcMNPV enhances resistance to both fungi and herbivorous pests in tobacco (2007), Transgenic Res., 17, 557-571.
Organisms: Autographa californica nucleopolyhedrovirus
Cloning: transgenic tobacco plants expressing an active ChiA protein show reduced damages caused by fungal pathogens and lepidopteran larvae
Names used: ChiA protein

Daimon, T.; Katsuma, S.; Shimada, T. Mutational analysis of active site residues of chitinase from Bombyx mori nucleopolyhedrovirus (2007), Virus Res., 124, 168-175.
Organisms: Bombyx mori nucleopolyhedrovirus
Variants: D302N/E306Q (mutation at the active site results in complete loss of chitinolytic activity and loss in role as a molecular chaperon during V-CATH processing)
Names used: V-CHIA

Siwayaprahm, P.; Audtho, M.; Ohmiya, K.; Wiwat, C. Purification and characterization of a Bacillus circulans No. 4.1 chitinase expressed in Escherichia coli (2006), World J. Microbiol. Biotechnol., 22, 331-335.
Organisms: Niallia circulans, Niallia circulans No. 4.1
Protein: No. 4.1 [Niallia circulans, Niallia circulans No. 4.1]
Substrates and products: 4-methylumbelliferyl-beta-D-N,N'-diacetylchitobiose + H2O -> 4-methylumbelliferone + N,N'-diacetylchitobiose [Niallia circulans, Niallia circulans No. 4.1]; carboxymethyl-chitin + H2O -> ? [Niallia circulans, Niallia circulans No. 4.1]; chitin + H2O -> N-acetylglucosamine + N-acetylchitobiose (processive chitinase with endo-type activity) [Niallia circulans, Niallia circulans No. 4.1]; colloidal chitin + H2O -> N-acetyl-D-glucosamine + N,N'-diacetylchitobiose [Niallia circulans]; glycol chitin + H2O -> ? [Niallia circulans, Niallia circulans No. 4.1]; when cleaved by a proteolytic enzyme, the 20000 Da product can retain high chitinolytic activity [Niallia circulans, Niallia circulans No. 4.1]
Subunits: x * 66000, calculated from sequence [Niallia circulans]
Molecular weight: 66000 Da (x * 66000, calculated from sequence) [Niallia circulans]
pH optimum: 7 [Niallia circulans]
Temperature optimum: 45 °C [Niallia circulans]
pH stability: 5-9 (stable pH-range) [Niallia circulans]
Thermal stability: 50 °C (stable up to) [Niallia circulans]
Cloning: expression in Escherichia coli M15 (pREP4) [Niallia circulans]

Patil, D.N.; Datta, M.; Chaudhary, A.; Tomar, S.; Sharma, A.K.; Kumar, P. Isolation, purification, crystallization and preliminary crystallographic studies of chitinase from tamarind (Tamarindus indica) seeds (2009), Acta Crystallogr. Sect. F, 65, 343-345.
Organisms: Tamarindus indica
Source tissue: seed
Subunits: x * 34000, SDS-PAGE
Molecular weight: 34000 Da (x * 34000, SDS-PAGE)
Crystal structure: 14 mg/ml purified chitinase in 100 mM Tris, pH 7.4, sitting drop vapour diffusion method, mixing of 0.002 ml protein solution with the same volume of reservoir solution containing 100 mM MES pH 6.0, 10% w/v PEG 4000, at 20°C, X-ray diffraction structure determination and analysis at 2.6 A resolution
Purification: chitinase is purified to homogeneity by a cation and anion exchange chromatography
Names used: endochitinase; the enzyme belongs to the acidic class III chitinase family

Gan, Z.; Yang, J.; Tao, N.; Lou, Z.; Mi, Q.; Meng, Z.; Zhang, K.Q. Crystallization and preliminary crystallographic analysis of a chitinase from Clonostachys rosea (2009), Acta Crystallogr. Sect. F, 65, 386-388.
Organisms: Clonostachys rosea
Protein: a nematophagous fungus
Natural substrates and products: chitinase Chi1 plays a role in the infection of nematodes by the fungus
Subunits: x * 44000, recombinant His-tagged enzyme, SDS-PAGE
Molecular weight: 44000 Da (x * 44000, recombinant His-tagged enzyme, SDS-PAGE)
Crystal structure: purified recombinant His-tagged CrChi1, hanging drop vapour diffusion method, 0.0005 ml of 20 mg/ml protein in 20 mM Tris-HCl buffer pH 8.0 is mixed with an equal volume of precipitant solution containing containing 0.2 M ammonium dihydrogen phosphate and 20% w/v PEG 3350, pH 4.6., equilibration against 0.2 ml of reservoir solution at 18°C, X-ray diffraction structure determination and analysis at 1.8 A resolution
Cloning: overexpression of CrChi1 in Escherichia coli strain BL21 (DE3)
Purification: recombinant His-tagged CrChi1 from Escherichia coli strain BL21 (DE3) by nickel affinity and anion exchange chromatography
Names used: Chi1

Hong, J.H.; Hong, J.Y.; Park, B.; Lee, S.I.; Seo, J.T.; Kim, K.E.; Sohn, M.H.; Shin, D.M. Chitinase activates protease-activated receptor-2 in human airway epithelial cells (2008), Am. J. Respir. Cell Mol. Biol., 39, 530-535.
Organisms: Streptomyces griseus
Natural substrates and products: the bacterial chitinase specifically activates protease-activated receptor-2 and increases intracellular Ca2+ content and signalling in human airway epithelial NHBE and H-292 cells, which is inhibited by phospholipase A2 inhibitor U73122 and IP3 receptor inhibitor 2-APB, overview
Metals and ions: Ca2+ (activates the enzyme)
Temperature optimum: 37 °C (assay at)
Names used: CHI

Ghauharali-van der Vlugt, K.; Bussink, A.P.; Groener, J.E.; Boot, R.G.; Aerts, J.M. Detection of chitinase activity by 2-aminobenzoic acid labeling of chito-oligosaccharides (2009), Anal. Biochem., 384, 191-193.
Organisms: Homo sapiens
Natural substrates and products: chitinases are hydrolases capable of hydrolyzing the abundant natural polysaccharide chitin, the linear polymer of beta-1,4-linked N-acetylglucosamine, by releasing terminal GlcNAc monomers, in combination with chitinases cleaving internal sites within the chitin chain
Substrates and products: development of a sensitive assay for the detection of chitooligosaccharide reaction products released by chitinases, based on fluorescent detection, following chemical labeling by 2-aminobenzoic acid, overview
KM: degradation of this substrate by chitinases follows Michaelis-Menten kinetics

Kudan, S.; Pichyangkura, R. Purification and characterization of thermostable chitinase from Bacillus licheniformis SK-1 (2009), Appl. Biochem. Biotechnol., 157, 23-35.
Organisms: Bacillus licheniformis, Bacillus licheniformis SK-1
Protein: isolated from soil in Angthong Province, Thailand [Bacillus licheniformis, Bacillus licheniformis SK-1]
Substrates and products: chitin + H2O -> ? (colloidal , regenerated, or partially N-acetylated chitin substrates) [Bacillus licheniformis, Bacillus licheniformis SK-1]; chitosan + H2O -> ? [Bacillus licheniformis, Bacillus licheniformis SK-1]; colloidal chitin + H2O -> ? [Bacillus licheniformis, Bacillus licheniformis SK-1]
KM: Chi72 follows the classical Michaelis-Menten kinetics [Bacillus licheniformis]; 0.23 mM for colloidal chitin [Bacillus licheniformis]
Specific activity: 2-2.5 µmol/min/mg (purified enzyme) [Bacillus licheniformis]
Subunits: x * 72000, Chi72, SDS-PAGE [Bacillus licheniformis]
Molecular weight: 72000 Da (x * 72000, Chi72, SDS-PAGE) [Bacillus licheniformis]
pH optimum: 6 (maximum 1 of Chi72) [Bacillus licheniformis]; 8 (maximum 2 of Chi72) [Bacillus licheniformis]
pH range: 6-9 [Bacillus licheniformis]
Temperature optimum: 55 °C (Chi72) [Bacillus licheniformis]
Temperature range: 40-70 °C (active range, Chi72) [Bacillus licheniformis]
pI: 4.62 (Chi72) [Bacillus licheniformis]
pH stability: 4-9 (24 h, purified Chi72, stable) [Bacillus licheniformis]
Thermal stability: 40 °C (4 h, purified Chi72, stable) [Bacillus licheniformis]; 50 °C (2 h, purified Chi72, stable) [Bacillus licheniformis]; 60 °C (half-life 90 min, purified Chi72) [Bacillus licheniformis]
Purification: native enzyme 11.5fold from strain SK-1 by colloidal chitin affinity and anion exchange chromatography [Bacillus licheniformis]
Names used: Chi72 [Bacillus licheniformis]

Leisner, J.J.; Larsen, M.H.; Jorgensen, R.L.; Brondsted, L.; Thomsen, L.E.; Ingmer, H. Chitin hydrolysis by Listeria spp., including L. monocytogenes (2008), Appl. Environ. Microbiol., 74, 3823-3830.
Organisms: Listeria innocua, Listeria innocua Div-A8, Listeria welshimeri, Listeria welshimeri LMG 11389, no activity in Listeria grayi, no activity in Listeria grayi LMG 16491, Listeria monocytogenes, Listeria seeligeri, Listeria seeligeri LMG 11386
Protein: strains Clip 11262 and Div-A8 [Listeria innocua]; diverse strains and serotypes, overview. Strain EGD, two isozymes lmo0105 and lmo1883, encoded by genes chiB and chiA, respectively [Listeria monocytogenes]; LMG 11386 [Listeria seeligeri, Listeria seeligeri LMG 11386]
Natural substrates and products: alpha-chitin + H2O -> ? [Listeria monocytogenes, Listeria seeligeri, Listeria innocua, Listeria welshimeri, Listeria seeligeri LMG 11386, Listeria welshimeri LMG 11389, Listeria innocua Div-A8]
Substrates and products: alpha-chitin + H2O -> ? (strain Div-A8 shows low enzyme activity) [Listeria innocua, Listeria innocua Div-A8]; alpha-chitin + H2O -> ? (strain LMG 11386 shows low enzyme activity) [Listeria seeligeri, Listeria seeligeri LMG 11386]
Variants: construction of genes chiB and chiA deletion mutants [Listeria monocytogenes]
Temperature optimum: 30 °C [Listeria monocytogenes]
Temperature range: 10-37 °C [Listeria monocytogenes, Listeria innocua, Listeria welshimeri]; 10-30 °C (no activity at 37°C) [Listeria seeligeri]
Cloning: genes chiB and chiA, sequence comparisons and phylogenetic analysis [Listeria monocytogenes]

Liu, Z.H.; Yang, Q.; Hu, S.; Zhang, J.D.; Ma, J. Cloning and characterization of a novel chitinase gene (chi46) from Chaetomium globosum and identification of its biological activity (2008), Appl. Microbiol. Biotechnol., 80, 241-252.
Organisms: Chaetomium globosum
Protein: Q06HA3 (gene chi46)
Natural substrates and products: may be involved in the biocontrol mechanism of Chaetomium globosum
Substrates and products: chitin + H2O -> ? (cell wall chitin of Septoria tritici, Chi46 enzyme can also efficiently degrade cell walls of the phytopathogenic Rhizoctonia solani, Fusarium oxysporum, Sclerotinia sclerotiorum, Valsa sordida, Septoria tritici, and Phytophthora sojae)
Metals and ions: Cu2+ (optimal at 5 mM, recombinant enzyme)
Source tissue: mycelium
pH optimum: 5 (recombinant enzyme)
Temperature optimum: 45 °C (recombinant enzyme)
Cloning: gene chi46, genomic cloning, DNA and amino acid sequence determination and analysis, sequence comparisons and phylogenetic tree, expression in Pichia pastoris strain GS115
Names used: Chi46; endochitinase

Lin, F.P.; Chuang, H.H.; Liu, Y.H.; Hsieh, C.Y.; Lin, P.W.; Lin, H.Y. Effects of C-terminal amino acids truncation on enzyme properties of Aeromonas caviae D1 chitinase (2009), Arch. Microbiol., 191, 265-273.
Organisms: Aeromonas caviae, Aeromonas caviae D1
Substrates and products: 4-methylumbelliferyl GlcNAcbeta(1-4)GlcNAc + H2O -> ? [Aeromonas caviae, Aeromonas caviae D1]; 4-methylumbelliferyl GlcNAcbeta(1-4)GlcNAcbeta(1-4)GlcNAc + H2O -> ? [Aeromonas caviae, Aeromonas caviae D1]; alpha-chitin + H2O -> ? (insoluble substrate) [Aeromonas caviae, Aeromonas caviae D1]; GlcNAcbeta(1-4)GlcNAcbeta(1-4)GlcNAcbeta(1-4)GlcNAcbeta(1-4)GlcNAcbeta(1-4)GlcNAcbeta(1-4)GlcNAc + H2O -> ? [Aeromonas caviae, Aeromonas caviae D1]
KM: 3.62 mM for 4-methylumbelliferyl-GlcNAcbeta(1->4)GlcNAc (pH 6.0, 50°C, recombinant His-tagged truncation mutant enzyme) [Aeromonas caviae]; 5.35 mM for 4-methylumbelliferyl-GlcNAcbeta(1->4)GlcNAc (pH 6.0, 50°C, recombinant His-tagged wild-type enzyme) [Aeromonas caviae]; 53.33 mM for 4-methylumbelliferyl GlcNAcbeta(1-4)GlcNAcbeta(1-4)GlcNAc (pH 6.0, 50°C, recombinant His-tagged wild-type enzyme) [Aeromonas caviae]; 57.83 mM for 4-methylumbelliferyl GlcNAcbeta(1-4)GlcNAcbeta(1-4)GlcNAc (pH 6.0, 50°C, recombinant His-tagged truncation mutant enzyme) [Aeromonas caviae]
kcat: 0.0007 s-1 for 4-methylumbelliferyl GlcNAcbeta(1-4)GlcNAcbeta(1-4)GlcNAc (pH 6.0, 50°C, recombinant His-tagged wild-type enzyme) [Aeromonas caviae]; 0.0012 s-1 for 4-methylumbelliferyl GlcNAcbeta(1-4)GlcNAcbeta(1-4)GlcNAc (pH 6.0, 50°C, recombinant His-tagged truncation mutant enzyme) [Aeromonas caviae]; 0.0047 s-1 for 4-methylumbelliferyl-GlcNAcbeta(1->4)GlcNAc (pH 6.0, 50°C, recombinant His-tagged truncation mutant enzyme) [Aeromonas caviae]; 0.006 s-1 for 4-methylumbelliferyl-GlcNAcbeta(1->4)GlcNAc (pH 6.0, 50°C, recombinant His-tagged wild-type enzyme) [Aeromonas caviae]
Localisation: extracellular [Aeromonas caviae]
Source tissue: cell culture (the organism produces an extracellular chitinase when grown on the chitin as a sole carbon source) [Aeromonas caviae]
Variants: generation of truncated mutant AcD1Chi-AK606 [Aeromonas caviae]
Subunits: x * 97000, recombinant wild-type enzyme, SDS-PAGE, x * 66000, recombinant truncation mutant enzyme, SDS-PAGE [Aeromonas caviae]
Molecular weight: 66000 Da (x * 97000, recombinant wild-type enzyme, SDS-PAGE, x * 66000, recombinant truncation mutant enzyme, SDS-PAGE) [Aeromonas caviae]; 97000 Da (x * 97000, recombinant wild-type enzyme, SDS-PAGE, x * 66000, recombinant truncation mutant enzyme, SDS-PAGE) [Aeromonas caviae]
pH optimum: 6 [Aeromonas caviae]
Temperature optimum: 50 °C [Aeromonas caviae]
Cloning: expression of wild-type and truncation mutant enzymes in Escherichia coli BL21(DE3) [Aeromonas caviae]
Names used: AcD1ChiA [Aeromonas caviae]

Huet, J.; Rucktooa, P.; Clantin, B.; Azarkan, M.; Looze, Y.; Villeret, V.; Wintjens, R. X-ray structure of papaya chitinase reveals the substrate binding mode of glycosyl hydrolase family 19 chitinases (2008), Biochemistry, 47, 8283-8291.
Organisms: Carica papaya
Protein: P85084
Reaction and mechanism: chitopentaose + H2O = chitobiose + chitotriose (catalytic mechanism, overview)
Crystal structure: purified native enzyme, hanging drop vapor diffusion method, 0.17 M Li2SO4, 0.085 M Tris-HCl, pH 8.5, 25.5% PEG 4000, 15% glycerol, and in the presence of a large excess of GlcNAc, binding to (GlcNAc)4, X-ray diffraction structure determination and analysis at 1.5 A resolution, molecular replacement
Names used: the enzyme belongs to family 19 of the glycosyl hydrolases